Organism: Homo sapiens

Regulation collected from pathway and interaction resources:
- Signalling regulators without a cited paper, each activates [this gene product]: AKT1 [Wang]
- Binding partners, no direction known: MMP14 [HPRD, IntAct, SPIKE; PMID 14718544, 17145710]

Intercellular roles and location: intracellular, plasma membrane

Target: ADI1
Identifier: Q9BV57
Protein name: Acireductone dioxygenase